CD-SP-2Fe2S-Complex (cpd36350) in ModelSEED biochemistry

Synonyms: a [cysteine desulfurase]-[scaffold protein-(2Fe-2S)] complex

MetaCyc CD-SP-2Fe2S-Complex

Formed in:
- 2 Fe+3 + CD-2S-SP-Complex <=> CD-SP-2Fe2S-Complex (rxn46360)
Consumed in:
- FeS-Cluster-Co-Chaperones + CD-SP-2Fe2S-Complex <=> L-Cysteine-Desulfurases + Co-chaperone-SP-2Fe2S-Complex (rxn42960)